Equation: 1,2-dichloroethane + H2O = 2-chloroethanol + chloride + H(+)
Left side:
- 1,2-dichloroethane: CHEBI:27789; formula C2H4Cl2, charge 0; SMILES ClCCCl
- H2O [water]: CHEBI:15377; formula H2O, charge 0; SMILES O
Right side:
- 2-chloroethanol: CHEBI:28200; formula C2H5ClO, charge 0; SMILES OCCCl
- chloride: CHEBI:17996; formula Cl, charge -1; SMILES [Cl-]
- H(+) [hydron]: CHEBI:15378; formula H, charge 1; SMILES [H+]
Reaction SMILES (left to right): ClCCCl.[H]O[H]>>OCCCl.[Cl-].[H+]
Status: approved, chemically balanced.
Specific form of: 1-haloalkane + H2O = a halide anion + a primary alcohol + H(+) (RHEA:19081)

Enzymes curated in Swiss-Prot (2 proteins, 2 organisms):
- Xanthobacter autotrophicus: dhlA (P22643)
- Xanthobacter flavus: dhlA (Q6Q3H0)

Literature: PMID:16758275, PMID:3624201, PMID:3667524, PMID:4019411, PMID:8662955

Enzyme classification: EC 3.8.1.5, haloalkane dehalogenase
Gene Ontology function: GO:0018786 haloalkane dehalogenase activity
Cross-references: MetaCyc DHLAXANAU-RXN; KEGG R05284
Rhea entry RHEA:25185.
